Pitolisant
KEGG drug group DG03021

Class
  Metabolizing enzyme substrate
  DG01644  CYP2D6 substrate
  DG01633  CYP3A/CYP3A4 substrate
  DG02913  CYP3A4 substrate

Members
  D10749  Pitolisant (USAN/INN)
  D11490  Pitolisant hydrochloride (JAN/USAN)  <JP/US>

Comment
  ATC code: N07XX11
